Target: RFPL3
Organism: Homo sapiens
Identifier: O75679
Protein name: Ret finger protein-like 3

Regulation collected from pathway and interaction resources:
- BIRC6+RPS27A complex activates RFPL3 [SIGNOR; PMID 34199813]
- BIRC6+UBA52 complex activates RFPL3 [SIGNOR; PMID 34199813]
- BIRC6+UBB complex activates RFPL3 [SIGNOR; PMID 34199813]
- BIRC6+UBC complex activates RFPL3 [SIGNOR; PMID 34199813]
- RPS27A+UBE2A complex activates RFPL3 [SIGNOR; PMID 34199813]
- RPS27A+UBE2B complex activates RFPL3 [SIGNOR; PMID 34199813]
- RPS27A+UBE2C complex activates RFPL3 [SIGNOR; PMID 34199813]
- RPS27A+UBE2D1 complex activates RFPL3 [SIGNOR; PMID 34199813]
- RPS27A+UBE2D2 complex activates RFPL3 [SIGNOR; PMID 34199813]
- RPS27A+UBE2D3 complex activates RFPL3 [SIGNOR; PMID 34199813]
- RPS27A+UBE2D4 complex activates RFPL3 [SIGNOR; PMID 34199813]
- RPS27A+UBE2E1 complex activates RFPL3 [SIGNOR; PMID 34199813]
- RPS27A+UBE2E2 complex activates RFPL3 [SIGNOR; PMID 34199813]
- RPS27A+UBE2E3 complex activates RFPL3 [SIGNOR; PMID 34199813]
- RPS27A+UBE2G1 complex activates RFPL3 [SIGNOR; PMID 34199813]
- RPS27A+UBE2G2 complex activates RFPL3 [SIGNOR; PMID 34199813]
- RPS27A+UBE2H complex activates RFPL3 [SIGNOR; PMID 34199813]
- RPS27A+UBE2I complex activates RFPL3 [SIGNOR; PMID 34199813]
- RPS27A+UBE2J1 complex activates RFPL3 [SIGNOR; PMID 34199813]
- RPS27A+UBE2J2 complex activates RFPL3 [SIGNOR; PMID 34199813]
- RPS27A+UBE2K complex activates RFPL3 [SIGNOR; PMID 34199813]
- RPS27A+UBE2L3 complex activates RFPL3 [SIGNOR; PMID 34199813]
- RPS27A+UBE2L5 complex activates RFPL3 [SIGNOR; PMID 34199813]
- RPS27A+UBE2L6 complex activates RFPL3 [SIGNOR; PMID 34199813]
- RPS27A+UBE2M complex activates RFPL3 [SIGNOR; PMID 34199813]
- RPS27A+UBE2N complex activates RFPL3 [SIGNOR; PMID 34199813]
- RPS27A+UBE2NL complex activates RFPL3 [SIGNOR; PMID 34199813]
- RPS27A+UBE2Q1 complex activates RFPL3 [SIGNOR; PMID 34199813]
- RPS27A+UBE2Q2 complex activates RFPL3 [SIGNOR; PMID 34199813]
- RPS27A+UBE2R2 complex activates RFPL3 [SIGNOR; PMID 34199813]
- RPS27A+UBE2S complex activates RFPL3 [SIGNOR; PMID 34199813]
- RPS27A+UBE2T complex activates RFPL3 [SIGNOR; PMID 34199813]
- RPS27A+UBE2U complex activates RFPL3 [SIGNOR; PMID 34199813]
- RPS27A+UBE2V1 complex activates RFPL3 [SIGNOR; PMID 34199813]
- RPS27A+UBE2V2 complex activates RFPL3 [SIGNOR; PMID 34199813]
- RPS27A+UBE2W complex activates RFPL3 [SIGNOR; PMID 34199813]
- RPS27A+UBE2Z complex activates RFPL3 [SIGNOR; PMID 34199813]
- UBA52+UBE2A complex activates RFPL3 [SIGNOR; PMID 34199813]
- UBA52+UBE2B complex activates RFPL3 [SIGNOR; PMID 34199813]
- UBA52+UBE2C complex activates RFPL3 [SIGNOR; PMID 34199813]
- UBA52+UBE2D1 complex activates RFPL3 [SIGNOR; PMID 34199813]
- UBA52+UBE2D2 complex activates RFPL3 [SIGNOR; PMID 34199813]
- UBA52+UBE2D3 complex activates RFPL3 [SIGNOR; PMID 34199813]
- UBA52+UBE2D4 complex activates RFPL3 [SIGNOR; PMID 34199813]
- UBA52+UBE2E1 complex activates RFPL3 [SIGNOR; PMID 34199813]
- UBA52+UBE2E2 complex activates RFPL3 [SIGNOR; PMID 34199813]
- UBA52+UBE2E3 complex activates RFPL3 [SIGNOR; PMID 34199813]
- UBA52+UBE2G1 complex activates RFPL3 [SIGNOR; PMID 34199813]
- UBA52+UBE2G2 complex activates RFPL3 [SIGNOR; PMID 34199813]
- UBA52+UBE2H complex activates RFPL3 [SIGNOR; PMID 34199813]
- UBA52+UBE2I complex activates RFPL3 [SIGNOR; PMID 34199813]
- UBA52+UBE2J1 complex activates RFPL3 [SIGNOR; PMID 34199813]
- UBA52+UBE2J2 complex activates RFPL3 [SIGNOR; PMID 34199813]
- UBA52+UBE2K complex activates RFPL3 [SIGNOR; PMID 34199813]
- UBA52+UBE2L3 complex activates RFPL3 [SIGNOR; PMID 34199813]
- UBA52+UBE2L5 complex activates RFPL3 [SIGNOR; PMID 34199813]
- UBA52+UBE2L6 complex activates RFPL3 [SIGNOR; PMID 34199813]
- UBA52+UBE2M complex activates RFPL3 [SIGNOR; PMID 34199813]
- UBA52+UBE2N complex activates RFPL3 [SIGNOR; PMID 34199813]
- UBA52+UBE2NL complex activates RFPL3 [SIGNOR; PMID 34199813]
- UBA52+UBE2Q1 complex activates RFPL3 [SIGNOR; PMID 34199813]
- UBA52+UBE2Q2 complex activates RFPL3 [SIGNOR; PMID 34199813]
- UBA52+UBE2R2 complex activates RFPL3 [SIGNOR; PMID 34199813]
- UBA52+UBE2S complex activates RFPL3 [SIGNOR; PMID 34199813]
- UBA52+UBE2T complex activates RFPL3 [SIGNOR; PMID 34199813]
- UBA52+UBE2U complex activates RFPL3 [SIGNOR; PMID 34199813]
- UBA52+UBE2V1 complex activates RFPL3 [SIGNOR; PMID 34199813]
- UBA52+UBE2V2 complex activates RFPL3 [SIGNOR; PMID 34199813]
- UBA52+UBE2W complex activates RFPL3 [SIGNOR; PMID 34199813]
- UBA52+UBE2Z complex activates RFPL3 [SIGNOR; PMID 34199813]
- UBB+UBE2A complex activates RFPL3 [SIGNOR; PMID 34199813]
- UBB+UBE2B complex activates RFPL3 [SIGNOR; PMID 34199813]
- UBB+UBE2C complex activates RFPL3 [SIGNOR; PMID 34199813]
- UBB+UBE2D1 complex activates RFPL3 [SIGNOR; PMID 34199813]
- UBB+UBE2D2 complex activates RFPL3 [SIGNOR; PMID 34199813]
- UBB+UBE2D3 complex activates RFPL3 [SIGNOR; PMID 34199813]
- UBB+UBE2D4 complex activates RFPL3 [SIGNOR; PMID 34199813]
- UBB+UBE2E1 complex activates RFPL3 [SIGNOR; PMID 34199813]
- UBB+UBE2E2 complex activates RFPL3 [SIGNOR; PMID 34199813]
- UBB+UBE2E3 complex activates RFPL3 [SIGNOR; PMID 34199813]
- UBB+UBE2G1 complex activates RFPL3 [SIGNOR; PMID 34199813]
- UBB+UBE2G2 complex activates RFPL3 [SIGNOR; PMID 34199813]
- UBB+UBE2H complex activates RFPL3 [SIGNOR; PMID 34199813]
- UBB+UBE2I complex activates RFPL3 [SIGNOR; PMID 34199813]
- UBB+UBE2J1 complex activates RFPL3 [SIGNOR; PMID 34199813]
- UBB+UBE2J2 complex activates RFPL3 [SIGNOR; PMID 34199813]
- UBB+UBE2K complex activates RFPL3 [SIGNOR; PMID 34199813]
- UBB+UBE2L3 complex activates RFPL3 [SIGNOR; PMID 34199813]
- UBB+UBE2L5 complex activates RFPL3 [SIGNOR; PMID 34199813]
- UBB+UBE2L6 complex activates RFPL3 [SIGNOR; PMID 34199813]
- UBB+UBE2M complex activates RFPL3 [SIGNOR; PMID 34199813]
- UBB+UBE2N complex activates RFPL3 [SIGNOR; PMID 34199813]
- UBB+UBE2NL complex activates RFPL3 [SIGNOR; PMID 34199813]
- UBB+UBE2Q1 complex activates RFPL3 [SIGNOR; PMID 34199813]
- UBB+UBE2Q2 complex activates RFPL3 [SIGNOR; PMID 34199813]
- UBB+UBE2R2 complex activates RFPL3 [SIGNOR; PMID 34199813]
- UBB+UBE2S complex activates RFPL3 [SIGNOR; PMID 34199813]
- UBB+UBE2T complex activates RFPL3 [SIGNOR; PMID 34199813]
- UBB+UBE2U complex activates RFPL3 [SIGNOR; PMID 34199813]
- UBB+UBE2V1 complex activates RFPL3 [SIGNOR; PMID 34199813]
- UBB+UBE2V2 complex activates RFPL3 [SIGNOR; PMID 34199813]
- UBB+UBE2W complex activates RFPL3 [SIGNOR; PMID 34199813]
- UBB+UBE2Z complex activates RFPL3 [SIGNOR; PMID 34199813]
- UBC+UBE2A complex activates RFPL3 [SIGNOR; PMID 34199813]
- UBC+UBE2B complex activates RFPL3 [SIGNOR; PMID 34199813]
- UBC+UBE2C complex activates RFPL3 [SIGNOR; PMID 34199813]
- UBC+UBE2D1 complex activates RFPL3 [SIGNOR; PMID 34199813]
- UBC+UBE2D2 complex activates RFPL3 [SIGNOR; PMID 34199813]
- UBC+UBE2D3 complex activates RFPL3 [SIGNOR; PMID 34199813]
- UBC+UBE2D4 complex activates RFPL3 [SIGNOR; PMID 34199813]
- UBC+UBE2E1 complex activates RFPL3 [SIGNOR; PMID 34199813]
- UBC+UBE2E2 complex activates RFPL3 [SIGNOR; PMID 34199813]
- UBC+UBE2E3 complex activates RFPL3 [SIGNOR; PMID 34199813]
- UBC+UBE2G1 complex activates RFPL3 [SIGNOR; PMID 34199813]
- UBC+UBE2G2 complex activates RFPL3 [SIGNOR; PMID 34199813]
- UBC+UBE2H complex activates RFPL3 [SIGNOR; PMID 34199813]
- UBC+UBE2I complex activates RFPL3 [SIGNOR; PMID 34199813]
- UBC+UBE2J1 complex activates RFPL3 [SIGNOR; PMID 34199813]
- UBC+UBE2J2 complex activates RFPL3 [SIGNOR; PMID 34199813]
- UBC+UBE2K complex activates RFPL3 [SIGNOR; PMID 34199813]
- UBC+UBE2L3 complex activates RFPL3 [SIGNOR; PMID 34199813]
- UBC+UBE2L5 complex activates RFPL3 [SIGNOR; PMID 34199813]
- UBC+UBE2L6 complex activates RFPL3 [SIGNOR; PMID 34199813]
- UBC+UBE2M complex activates RFPL3 [SIGNOR; PMID 34199813]
- UBC+UBE2N complex activates RFPL3 [SIGNOR; PMID 34199813]
- UBC+UBE2NL complex activates RFPL3 [SIGNOR; PMID 34199813]
- UBC+UBE2Q1 complex activates RFPL3 [SIGNOR; PMID 34199813]
- UBC+UBE2Q2 complex activates RFPL3 [SIGNOR; PMID 34199813]
- UBC+UBE2R2 complex activates RFPL3 [SIGNOR; PMID 34199813]
- UBC+UBE2S complex activates RFPL3 [SIGNOR; PMID 34199813]
- UBC+UBE2T complex activates RFPL3 [SIGNOR; PMID 34199813]
- UBC+UBE2U complex activates RFPL3 [SIGNOR; PMID 34199813]
- UBC+UBE2V1 complex activates RFPL3 [SIGNOR; PMID 34199813]
- UBC+UBE2V2 complex activates RFPL3 [SIGNOR; PMID 34199813]
- UBC+UBE2W complex activates RFPL3 [SIGNOR; PMID 34199813]
- UBC+UBE2Z complex activates RFPL3 [SIGNOR; PMID 34199813]
- Binding partners, no direction known: HSPB2 [HuRI, IntAct; PMID 32296183]

Intercellular roles and location: intracellular